Possible Homo sapiens genes, matched automatically to the figure's text: CDC42, DDIT4, FAR1, MAPK11, MAPK14, MAPK1, MAPK3, MAPK8, MAPK9, MAPK10, MAPK13, MAPK12, MAP2K1, MAP2K2, MAP3K1, PAK4, PAK3, PAK6, PAK5, PAK1, PAK2, STK24

Caption: Pheromone response pathway of S. cerevisiae. The line with arrows connecting Gα to the GβGγ indicates the ability of the protein subunits to form a complex in the absence of pheromone. →, activation; ⊣, inhibition (these connections do not necessarily mean direct physical interactions). Proteins are labeled without the p suffix (e.g., Ste5 instead of Ste5p) to improve the legibility of the figure. See the text for details of signal transduction between different proteins on the pathway.
Paper: MAP Kinase Pathways in the Yeast Saccharomyces cerevisiae. Michael C. Gustin, et al. Microbiol Mol Biol Rev. 1998 Dec;62(4):1264-1300. PMC98946, F2
Pathway figure: Pheromone response pathway of S
